Drug: Menthol (USP)
KEGG drug D04918

## Properties
  Formula: C10H20O
  Exact mass: 156.1514
  Mol weight: 156.26

## Efficacy
  Antipruritic (topical)

## Targets
  TRPM8
  TRPA1

## Classification
  Risk category of Japanese OTC drugs > Third-class OTC drugs > Inorganic and organic chemicals > Menthol
  Target-based classification of drugs > Ion channels > Voltage-gated ion channels > Transient receptor potential channels > TRPA1
  Target-based classification of drugs > Ion channels > Voltage-gated ion channels > Transient receptor potential channels > TRPM8

## Comment
  Chemical structure group: DG01385
  Product (DG01385): D00064<JP>

## Cross-references
  CAS: 1490-04-6
  PubChem: 47206672
  LigandBox: D04918
  NIKKAJI: J2.129F
